A KEGG ortholog group

## Functional classification
  KEGG Orthology (KO) > Not Included in Pathway or Brite > Poorly characterized > Function unknown

The ortholog described above: uncharacterized protein
KEGG ortholog K07065

## Genes in model organisms
  Mycobacterium tuberculosis H37Rv: vapC26, vapC20
  Synechocystis sp. PCC 6803: sll1715

## Cross-references
  COG: COG2402
